MNXR114549: reaction in the MetaNetX namespace

Reaction: Salbostatin 6'-phosphate + H2O = Salbostatin + 2 H(+) + phosphate
Mass and charge balanced.
Compounds:
- Salbostatin 6'-phosphate (MNXM165148; chebi:190271), C13H24NO11P, charge 0, SMILES O=P(O)(O)OC[C@H]1OC[C@H](N[C@H]2C=C(CO)[C@@H](O)[C@H](O)[C@H]2O)[C@@H](O)[C@@H]1O
- H2O (WATER; mnx:WATER), H2O, charge 0, SMILES [H]O[H]
- Salbostatin (MNXM169088; chebi:190246), C13H23NO8, charge 0, SMILES OCC1=C[C@H](N[C@H]2CO[C@H](CO)[C@@H](O)[C@@H]2O)[C@H](O)[C@@H](O)[C@@H]1O
- H(+) (MNXM1; mnx:PROTON), H, charge 1, SMILES [H+]
- phosphate (MNXM9; chebi:43474), HO4P, charge -2, SMILES [H]OP(=O)([O-])[O-]
EC numbers: 3.1.3.-

The same reaction in each source database:
- KEGG R11251: Salbostatin 6'-phosphate + H2O <=> Salbostatin + Orthophosphate
